# 16-Oxopalmitate
KEGG compound C19614

[Properties]
  Formula: C16H30O3
  Exact mass: 270.2195
  Mol weight: 270.41

[Reactions]
  16-Hydroxypalmitate <=> 16-Oxopalmitate (R09448, EC 1.1.-.-)
  16-Oxopalmitate <=> Hexadecanedioate (R09457, EC 1.2.-.-)

[Pathways]
  Cutin, suberine and wax biosynthesis (map00073)
  Metabolic pathways (map01100)

[Cross-references]
  PubChem: 124490282
